Pathway figure: Mitochondrial Substrate Utilization Regulates Cardiomyocyte Cell Cycle Progression
Paper: Mitochondrial Substrate Utilization Regulates Cardiomyocyte Cell Cycle Progression. Alisson C. Cardoso, et al. Nat Metab. ;2(2):167-178. PMC7331943, F3
Automatic matches of the figure's words to Homo sapiens gene names (unchecked): PDK4, PC, C2, C3, AURKB, ACTN1, CD36

Caption: a, Schematic view of the inducible knockout αMHC-MerCreMer cross with PDK4f/f . b, Western Blot for the PDK4 protein shows noticeable depletion in the PDK4 protein expression in the PDK4 KO group compared to the control αMHC-MerCreMer (MCM) hearts. The experiment was repeated twice, with similar results. c, Pyruvate Dehydrogenase (PDH) activity (n=5 biologically independent mice per group). d, A scheme showing the generation of glutamate multiplets from glucose, lactate-pyruvate, and LCFA. Note that 13C labeling for glucose, lactate-pyruvate, and LCFA is indicated as black, blue and red balls, respectively. e, Glutamate C-2 (55.35 ppm) f, Glutamate C-4 (34.20 ppm) and g, Glutamate C-3 (27.60 ppm) spectra. The letters S, D, T, and Q refer to a singlet, doublet (with the relevant J-coupled spins), triplet (a degenerate doublet of doublets) or quartet (or doublet of doublets), respectively. h, Fractional oxidation (n=4 biologically independent mice per group). i, Carbohydrates to LCFA oxidation ratios (n=4 biologically independent mice per group). j, PDH flux and k. TCA flux (n=4 biologically independent mice per group). l, WGA staining shows a significant decrease in cardiomyocyte cell size measurement in PDK4 KO mice compared to the control (n=5 biologically independent mice per group). m, Anti-pH3 and anti-cTnT co-immunostaining shows a significant increase in the cardiomyocyte mitosis marker in cardiomyocyte-specific PDK4 KO mice (n=5 biologically independent mice per group). n, Anti-Aurora B kinase and anti-cTnT co-immunostaining shows a significant increase in cardiomyocyte cytokinesis marker in PDK4 KO compared to the control group (n=3 biologically independent mice per group). o, Quantification of total number of isolated cardiomyocytes by collagenase digestion showing a significant increase in PDK4 KO group at 4 weeks after the first tamoxifen injection (n=3 biologically independent mice per group). Data in p, q and r represent the co-immunostaining with anti-8-hydroxyguanosine (8OHG), anti-γH2AX and anti-pATM antibodies, respectively. There are significant decreases in oxidative DNA damage and the DNA damage response pathway in cardiomyocytes from PDK4 KO hearts (n=3 biologically independent mice per group). Data are presented as the mean±s.e.m. Statistical analysis was performed with two-tailed Student’s t-test: NS, not significant. Actn1, Alpha actinin-1, dw, dry weight; LCFA, long chain fatty acids; MCM: αMHC-MerCreMer mice.
